Pathway figure: Interferon signaling upstream regulator pathway, with subcellular compartmentalization indicated
Paper: Transcriptional profiling provides insights into metronomic cyclophosphamide-activated, innate immune-dependent regression of brain tumor xenografts. Joshua C Doloff, et al. BMC Cancer. 2015;15:375. PMC4523019, Figure 2
Candidate Homo sapiens genes, from OCR of the figure and alias matching: MMP2, C1QB, CXCL1, TNFSF13B, APOL1, CXCL9, IGFBP4, APOL6, ISG15, LAMP3, SPRY4, RTP4, LGALS9, TLR3, CEACAM1, BST2, PLSCR1, IFITM3, HRK, CHAC1, GBP1, C3, OAS1, IFIT3, BMF, RSAD2, USP18, OAS2, TRIM22, IFIT2, TAP2, APOL3, SOCS1, OAS3, TAP1, TRIM14, CISH, HERC5, PSME2, IRF9, SP110, PARP12

Caption: Interferon signaling upstream regulator pathway, with subcellular compartmentalization indicated. The activated upstream regulators identified (orange) include interferons IFNα (dark blue dashed lines), IFNα2 (pink dashed lines), IFNβ (teal blue dashed lines), IFNγ (green dashed lines), IFNL1 (orange dashed lines), and IRF1 (red solid lines), and regulate many immune responses. Shapes filled with deeper shades of red and green denote human tumor genes that are up regulated (red) or down-regulated (green) by metronomic CPA to a greater extent as compared to lighter shades, as indicated by microarray analysis. Key at the bottom: shapes used to indicate the molecular class of each factor.
